MTNR1B (melatonin receptor 1B)
Signalling relations curated in SPIKE. Organism: Homo sapiens.

Member of: melatonin-MTNR1B (complex); Rhodopsin-alpha (family)
Upstream: melatonin activates (+) MTNR1B by transcription regulation [Radogna 2008, PMID 18339127] [Mazna 2005, PMID 15913560]
Interacts with: FLNA (Y2H) [PMID 17145710]; YWHAQ (Y2H) [PMID 17145710]; IRS4 (Y2H) [PMID 17145710]; GNAI3 (Y2H) [PMID 17145710]; COPA (Y2H) [PMID 17145710]; GNB4 (Y2H) [PMID 17145710]; PDIA6 (Y2H) [PMID 17145710]; PPM1G (Y2H) [PMID 17145710]; PI4KA (Y2H) [PMID 17145710]; ITM2C (Y2H) [PMID 17145710]; VPS35 (Y2H) [PMID 17145710]; GNAI2 (Y2H) [PMID 17145710]; CANX (Y2H) [PMID 17145710]; GNAI1 (Y2H) [PMID 17145710]; HSPA5 (Y2H) [PMID 17145710]; GNB2 (Y2H) [PMID 17145710]